Left side:
- butan-2-one: CHEBI:28398; formula C4H8O, charge 0; SMILES CCC(C)=O
- NADH [NADH(2−)]: CHEBI:57945; formula C21H27N7O14P2, charge -2; SMILES NC(=O)C1=CN([C@@H]2O[C@H](COP(=O)([O-])OP(=O)([O-])OC[C@H]3O[C@@H](n4cnc5c(N)ncnc54)[C@H](O)[C@@H]3O)[C@@H](O)[C@H]2O)C=CC1
- O2 [dioxygen]: CHEBI:15379; formula O2, charge 0; SMILES O=O
- H(+) [hydron]: CHEBI:15378; formula H, charge 1; SMILES [H+]
Right side:
- 1-hydroxy-2-butanone [1-hydroxybutan-2-one]: CHEBI:88390; formula C4H8O2, charge 0; SMILES CCC(=O)CO
- NAD(+) [NAD(1−)]: CHEBI:57540; formula C21H26N7O14P2, charge -1; SMILES NC(=O)c1ccc[n+]([C@@H]2O[C@H](COP(=O)([O-])OP(=O)([O-])OC[C@H]3O[C@@H](n4cnc5c(N)ncnc54)[C@H](O)[C@@H]3O)[C@@H](O)[C@H]2O)c1
- H2O [water]: CHEBI:15377; formula H2O, charge 0; SMILES O
Reaction SMILES (left to right): CCC(C)=O.NC(=O)C1=CN([C@@H]2O[C@H](COP(=O)([O-])OP(=O)([O-])OC[C@H]3O[C@@H](N4C=NC5=C4N=CN=C5N)[C@H](O)[C@@H]3O)[C@@H](O)[C@H]2O)C=CC1.O=O.[H+]>>CCC(=O)CO.NC(=O)C1=CC=C[N+]([C@@H]2O[C@H](COP(=O)([O-])OP(=O)([O-])OC[C@H]3O[C@@H](N4C=NC5=C4N=CN=C5N)[C@H](O)[C@@H]3O)[C@@H](O)[C@H]2O)=C1.[H]O[H]
Status: approved, chemically balanced.

Enzymes curated in Swiss-Prot (4 proteins, 2 organisms):
- Mycolicibacterium goodii (Mycobacterium goodii): mimA, Propane 2-monooxygenase, hydroxylase component large subunit (E9RFS9; experimental; PMID:26293913); mimC, Propane 2-monooxygenase, hydroxylase component small subunit (E9RFT1; experimental; PMID:26293913)
- Mycolicibacterium smegmatis (strain ATCC 700084 / mc(2)155) (Mycobacterium smegmatis): mimA, Propane 2-monooxygenase, hydroxylase component large subunit (A0QTU8; experimental; PMID:26293913); mimC, Propane 2-monooxygenase, hydroxylase component small subunit (I7FA35; experimental; PMID:26293913)

Literature: PMID:26293913

These participants make up RHEA:55792: butan-2-one + NADH + O2 + H(+) = 1-hydroxy-2-butanone + NAD(+) + H2O
Cross-references: MetaCyc RXN-17575
